Pathway figure: Chalcones with minor structural changes result in distinct processes of cell death
Paper: Molecular Targeted Approaches to Cancer Therapy and Prevention Using Chalcones. Danielle D. Jandial, et al. Curr Cancer Drug Targets. ;14(2):181-200. PMC4107204, F1

Caption: Chalcones with minor structural changes result in distinct processes of cell death. Flavokawain B and Isobavachalcone induce apoptosis by activation of both mitochondria and death receptor mediated pathways. Chalcone-24 induces autophagic cell death via activation of the JNK pathway and down-regulation of cIAPs.
